Organism: Homo sapiens
Category: Drug Action

## Summary
Dabigatran etexilate is an anticoagulant used to prevent venous thromboembolism, it is a prodrug that is administered orally and hydrolyzed via first-pass metabolism into the competitive thrombin inhibitor dabigatran. Dabigatran competitively binds and inhibits thrombin by doing so stops the formation of fibrin and therefore the meshwork for a thrombus. When administered orally, the capsule should not be tampered with in any way prior to administration. The highest concentration of the drug within the body peaks one hour after consumption. The maximum concentration can be prolonged to two hours if a high-fat meal is consumed prior, afterwards the drug is then primarily eliminated through urine and feces. This drug does interact with food, herbs and supplements with anticoagulant and antiplatelet activity should be avoided such as garlic, ginger, bilberry, danshen, piracetam and ginkgo biloba. St. John's wort should also be avoided as it induces an enzyme that can reduce the concentration of active dabigatran. Dabigatran etexilate should be taken with a full glass of water and can be taken with or without the consumption of food.

## Proteins
Coagulation factor VII (F7, P08709); Tissue factor (F3, P13726); Coagulation factor IX (F9, P00740); Prothrombin (F2, P00734); Coagulation factor VIII (F8, P00451); Coagulation factor V (F5, P12259); Coagulation factor X (F10, P00742); Plasminogen (PLG, P00747); Liver carboxylesterase 1 (CES1, P23141)

## Compounds and other labels in the diagram
Calcium; Dabigatran etexilate

## References
PMID 17764540, PMID 17869635, PMID 23292752, PMID 6688357, PMID 2990550, PMID 14702039, PMID 2318848, PMID 3030813

Pathway: Dabigatran Etexilate Action Pathway (SMP0126433)